Organism: Homo sapiens
EC: 3.6.5.-
Location: Cytoplasm (Potential); Nucleus (Potential)
General function: Involved in GTPase activity
Specific function: Translation factor necessary for the incorporation of selenocysteine into proteins. It probably replaces EF-Tu for the insertion of selenocysteine directed by the UGA codon. SelB binds GTP and GDP
Domains: GTP_EFTU (PF00009), GTP_EFTU_D2 (PF03144)

Associated metabolites
Guanosine triphosphate

Gene Ontology
Function: gtpase activity; nucleotide binding; binding; nucleoside-triphosphatase activity; guanyl nucleotide binding; guanyl ribonucleotide binding; gtp binding; hydrolase activity, acting on acid anhydrides, in phosphorus-containing anhydrides; hydrolase activity; hydrolase activity, acting on acid anhydrides; pyrophosphatase activity; purine nucleotide binding; catalytic activity

References
PMID 16641997, PMID 10970870

Protein: Selenocysteine-specific elongation factor (gene EEFSEC, UniProt P57772, HMDBP02913, locus 3q21.3); also called Elongation factor sec, Eukaryotic elongation factor, selenocysteine-tRNA-specific